narQ
Escherichia coli K-12 MG1655, RegulonDB 14.5

Location: 2585731-2587431, forward strand
Promoter sequences: the transcription start is the capital letter

Genes in order:
1. narQ (b2469): sensor histidine kinase NarQ

Transcription units:
- narQ, from promoter narQp, start -154 from narQ, sequence acgattcataacgaccttcttttttggttgtaaaaaccttattctttatatgagtgttgtTattacccgacttacagggga; repressed by CRP-cyclic-AMP. Weak evidence.
